Protoheme biosynthesis in Yersinia enterocolitica serotype O:8 / biotype 1B (strain NCTC 13174 / 8081)

Class: Porphyrin-containing compound metabolism

Sub-pathway: protoheme from protoporphyrin-IX
Step 1 of 1: Ferrochelatase, gene hemH (YE3088), UniProt A1JNA4, EC 4.98.1.1
  heme b + 2 H(+) = protoporphyrin IX + Fe(2+) [RHEA:22584]
  Location: Cytoplasm
  Evidence for the pathway: by sequence model
